DYNLRB1 (Homo sapiens): relations recorded in Comparative Toxicogenomics Database
Pathway Commons computed the links between genes from records about chemicals. Many just mean that two genes share a chemical or a treatment in the cited papers.

DYNLRB1 has its state changed by AQP7 [PMID 11972053, 32406909]; AQP9 [PMID 11972053, 19341753, 32406909]; AS3MT [PMID 28537708, 32406909]; CTSL [PMID 23968587, 32406909]; GSTO1 [PMID 16930657, 32406909]; PNP [PMID 12928150, 19248796, 32406909]; SLCO1B1 [PMID 16479312, 32406909].
DYNLRB1 is affected by Aflatoxin B2 alpha [PMID 30157460]; CGP 52608 [PMID 28238834]; N(alpha)-methyl-L-tryptophan [PMID 31054353]; Resveratrol [PMID 23557933]; Selenium [PMID 19244175]; arsenite(3-) [PMID 32406909]; benzo[a]pyrene [PMID 27901495]; cinnamaldehyde [PMID 19524605]; cyclosporin A [PMID 25562108]; diallyl trisulfide [PMID 19550292]; dicrotophos [PMID 28302478]; hydrogen peroxide [PMID 21179406]; paracetamol [PMID 22230336]; temozolomide [PMID 31758290]; tert-butyl hydroperoxide [PMID 15336504]; valproic acid [PMID 23179753, 25979313, 27188386].
DYNLRB1 is in a complex with G3BP1; RORA.